Rrp1b: innate immunity interactions
Curated in InnateDB. Organism: Mus musculus.

- Eed physically associates with Rrp1b (physical association). coimmunoprecipitation, stem cell, embryo, PMID 24457600